Relations of Homo sapiens PRDX3 in Recon X, through Pathway Commons
These relations were computed from reaction records, so a cited paper may support only one of the underlying steps.

PRDX3 catalyses a step that follows the step catalysed by ACADM [PMID 12427732]; ACADS [PMID 12427732]; ACOX1 [PMID 7649996, 7775433, 9862787, 10407780, 10709654, 11356164 and 4 more]; BCKDHA [PMID 9665099, 11013238, 12427732]; BCKDHB [PMID 9665099, 11013238, 12427732]; CYP24A1 [PMID 11012668, 12427732]; DLD [PMID 9665099, 11013238, 12427732]; ENTPD1 [PMID 12427732, 12763039, 16475804, 17459792]; ENTPD3 [PMID 12427732, 12763039, 16475804, 17459792]; ENTPD8 [PMID 12427732, 12763039, 16475804, 17459792]; GSR [PMID 31912, 237878, 4380255, 8981046, 9621574, 10781871 and 2 more]; GSTK1 [PMID 8244977, 9380738, 9705753, 9755286, 10409626, 12119004 and 1 more]; GSTZ1 [PMID 8244977, 9380738, 9705753, 9755286, 10409626, 12119004 and 1 more]; HAGH [PMID 8550579, 12427732, 15117945]; MECR [PMID 9639574, 12427732, 15845418, 16600197]; MGST1 [PMID 8244977, 9380738, 9705753, 9755286, 10409626, 12119004 and 1 more]; PECR [PMID 9639574, 12427732, 15845418, 16600197]; SOD2 [PMID 1668270, 2071038, 7021796, 8663465, 9369223, 9376114 and 11 more].
PRDX3 catalyses a step that precedes the step catalysed by BCKDHA [PMID 9665099, 11013238, 12427732]; BCKDHB [PMID 9665099, 11013238, 12427732]; CAT [PMID 1657986, 3755525, 12427732]; DLD [PMID 9665099, 11013238, 12427732]; GSR [PMID 31912, 237878, 4380255, 8981046, 9621574, 10708558 and 4 more]; GSTK1 [PMID 8244977, 9380738, 9705753, 9755286, 10409626, 12119004 and 1 more]; GSTZ1 [PMID 8244977, 9380738, 9705753, 9755286, 10409626, 12119004 and 1 more]; MECR [PMID 9639574, 12427732, 15845418, 16600197]; MGST1 [PMID 8244977, 9380738, 9705753, 9755286, 10409626, 12119004 and 1 more]; PECR [PMID 9639574, 12427732, 15845418, 16600197].
PRDX3 controls consumption of glutathionate(1-) [PMID 12427732]; glutathione disulfide(2-) [PMID 12427732]; hydrogen peroxide [PMID 10514471, 10521424, 11518528, 12427732, 15046979, 17707404 and 1 more].
PRDX3 controls production of glutathionate(1-) [PMID 12427732]; glutathione disulfide(2-) [PMID 12427732]; hydrogen peroxide [PMID 12427732].